Left side:
- 4 x Mn(2+) [manganese(2+)]: CHEBI:29035; formula Mn, charge 2; SMILES [Mn+2]
- 4 x H(+) [hydron]: CHEBI:15378; formula H, charge 1; SMILES [H+]
- O2 [dioxygen]: CHEBI:15379; formula O2, charge 0; SMILES O=O
Right side:
- 4 x Mn(3+) [manganese(3+)]: CHEBI:29041; formula Mn, charge 3; SMILES [Mn+3]
- 2 x H2O [water]: CHEBI:15377; formula H2O, charge 0; SMILES O
Reaction SMILES (left to right): [Mn+2].[Mn+2].[Mn+2].[Mn+2].O=O.[H+].[H+].[H+].[H+]>>[Mn+3].[Mn+3].[Mn+3].[Mn+3].[H]O[H].[H]O[H]
Status: approved, chemically balanced.

Literature: PMID:23124227, PMID:23577125, PMID:12420165, PMID:17359266

These participants make up RHEA:52244: 4 Mn(2+) + O2 + 4 H(+) = 4 Mn(3+) + 2 H2O
Cross-references: MetaCyc RXN-11646; KEGG R11881
Comment: RHEA:52244 part of RHEA:52240
